# Infantile or early childhood epileptic encephalopathy
KEGG disease H02150
Category: Nervous system disease

Infantile or early childhood epileptic encephalopathy (IECEE) is severe disorder characterized by early-onset epilepsy, severe developmental delay, refractory seizures, and dysmorphic features, and a de novo mutation in PPP3CA. PPP3CA encodes a subunit of calcineurin, a key regulator of synaptic vesicle recycling at nerve terminals. Recently, IECEE caused by mutations in the GABRB2 gene and ATP6V1A gene has also been reported.

[Genes]
(IECEE1) PPP3CA (protein phosphatase 3 catalytic subunit alpha)
(IECEE2) GABRB2 (gamma-aminobutyric acid type A receptor subunit beta2)

[Pathways]
Calcium signaling pathway (hsa04020)

[Networks]
Calcium signaling (nt06528)

[Classification]
Human diseases in ICD-11 classification > 08 Diseases of the nervous system > Epilepsy or seizures > 8A62  Epileptic encephalopathies
Pathway-based classification of diseases > Signal transduction > nt06528  Calcium signaling

[Cross-references]
ICD-11: 8A62.Y
OMIM: 617711 617829

[References]
Myers CT et al. De Novo Mutations in PPP3CA Cause Severe Neurodevelopmental Disease with Seizures. Am J Hum Genet 101:516-524 (2017) doi:10.1016/j.ajhg.2017.08.013
Ishii A et al. A de novo missense mutation of GABRB2 causes early myoclonic encephalopathy. J Med Genet 54:202-211 (2017) doi:10.1136/jmedgenet-2016-104083
Fassio A et al. De novo mutations of the ATP6V1A gene cause developmental encephalopathy with epilepsy. Brain 141:1703-1718 (2018) doi:10.1093/brain/awy092
